Organisms with evidence: Penicillium digitatum, Pseudomonas amygdali pv. sesami, Pseudomonas savastanoi pv. glycinea, Pseudomonas savastanoi pv. phaseolicola
Source: MetaCyc
The source copy stores no step order; order and directions below are inferred from shared metabolites.

Steps:
1. L-arginine + 2-oxoglutarate + oxygen => (3S)-3-hydroxy-L-arginine + succinate + CO2 (EC 1.14.11.41)
   enzyme: 2-oxoglutarate, L-arginine dioxygenase (succinate-forming) [Pseudomonas syringae], encoded by efe (P32021)
2. (3S)-3-hydroxy-L-arginine => H+ + guanidinium + (S)-1-pyrroline-5-carboxylate + H2O
   enzyme: L-hydroxyarginine lyase [Pseudomonas syringae], encoded by efe (P32021)
3. H+ + H2O + (S)-1-pyrroline-5-carboxylate <=> L-glutamate-5-semialdehyde (spontaneous)
4. L-glutamate-5-semialdehyde + H2O + NAD+ => L-glutamate + NADH + 2 H+ (EC 1.2.1.88)
   enzyme: L-glutamate γ-semialdehyde dehydrogenase [Escherichia coli], encoded by putA (b1014); located in inner membrane (sensu Gram-negative Bacteria), cytosol
   enzyme: Δ1-pyrroline-5-carboxylate dehydrogenase [Saccharomyces cerevisiae], encoded by put2 (YHR037W); located in mitochondrial lumen
   enzyme: 1-pyrroline-5-carboxylate dehydrogenase, gene not recorded
   enzyme: L-glutamate γ-semialdehyde dehydrogenase [Homo sapiens], encoded by ALDH4A1 (P30038); inhibited by iodoacetamide (irreversible), 4-aminobutanoate, NADH (competitive), 4-hydroxybenzaldehyde, 3-hydroxybenzaldehyde, L-glutamate (competitive), tris
   enzyme: 1-pyrroline-5-carboxylate dehydrogenase [Arabidopsis thaliana], encoded by At5g62530; located in mitochondrion
   enzyme: 1-pyrroline-5-carboxylate dehydrogenase [Bacillus subtilis], encoded by rocA
5. 2-oxoglutarate + oxygen + 2 H+ => ethene + 3 CO2 + H2O (EC 1.13.12.19)
   enzyme: 2-oxoglutarate oxygenase/decarboxylase (ethylene-forming) [Pseudomonas syringae], encoded by efe (P32021); cofactors: Fe2+; inhibited by 5,5'-dithio-bis-2-nitrobenzoate, EDTA, tiron

Genes (6): efe, putA, put2, ALDH4A1, At5g62530, rocA

This is the pathway ethene biosynthesis II (microbes)

Identifier: PWY-6853
Synonyms: ethylene biosynthesis II (microbes)
Pathway class: Ethene Biosynthesis
Expected taxonomic range: Bacteria; Fungi
References: PMID 16660102, 2792734, 1445291, 1445325, 3541827, 1770346, 7952184, 18640286, 16233410, 18575855, 20399645

Summary:
General Background

Ethylene is known in plants, fungi and bacteria. In plants, ethylene is an important hormone that regulates plant growth and development. It is well-known as a fruit-ripening hormone and is biologically active in trace amounts. Ethylene also plays a general role as a growth inhibitor in promoting leaf and flower senescence and abscission.

All plants produce ethylene from L-methionine as described in the pathway ethylene biosynthesis I (plants). In addition, two alternative ethylene biosynthetic pathways have been reported from microorganisms. Most microorganisms produce only trace amounts of ethylene via the 2-oxo-4-methylthiobutanoate (KMBA) pathway [Nagahama92] (see ethylene biosynthesis III (microbes)). In that pathway ethylene is produced non-enzymatically by hydroxyl radicals that are produced from molecular oxygen by an NADH:Fe(III)EDTA oxidoreductase [PMID 3541827, 2792734]. The second microbial pathway, which is described here, is found mostly in members of the Pseudomonas syringae group. In this pathway ethylene is formed enzymatically from 2-oxoglutarate.

Being the simplest unsaturated organic molecule, ethylene is the building block for synthetic polymers including plastics such as polyethylene. Large amounts of ethylene are currently produced in a chemical process from fossil fuels. Ethylene has the highest annual global production of all synthetic organic molecules.

About This Pathway

A novel ethylene-forming enzyme that forms ethylene from 2-ketoglutarate was purified in 1989 from Penicillium digitatum IFO 9372, the green mold of citrus fruit that is known to produce large quantities of ethylene [Fukuda89a]. The substrate and cofactor specificities of the enzyme, which was named simply "ethylene-forming enzyme", were highly specific for 2-ketoglutarate and L-arginine, respectively.

An enzyme with a very similar activity, although a different amino acid sequence, has been described from the bacterium Pseudomonas savastanoi pv. phaseolicola [PMID 1770346, 1445291]. The enzyme is plasmid-encoded, and has been eventually detected in many strains of Pseudomonas syringae [PMID 1445325, 7952184]. The enzyme catalyzes a very complex reaction, or more accurately, two simultaneous reactions followed by yet a third reaction. In the main reaction 2-oxoglutarate is dioxygenated to form one molecule of ethylene and three molecules of carbon dioxide. In a second reaction both 2-oxoglutarate and L-arginine are mono-oxygenated simultaneously to yield succinate plus CO2 and Nω-hydroxy-L-arginine, respectively. The latter is further transformed in a third reaction to guanidinium and (S)-1-pyrroline-5-carboxylate. The overall reaction can be described as

3 2-oxoglutarate + L-arginine + 3 oxygen + 3 H+ → 2 ethylene + 7 CO2 + succinate + guanidinium + (S)-1-pyrroline-5-carboxylate + 3 H2O

The main product of the enzyme is ethylene. The purpose of the in vivo production of succinate is not clear. It has been suggested that this reaction supresses the ethylene-forming reaction via the decomposition of L-arginine.

One of the final products, (S)-1-pyrroline-5-carboxylate, can be converted to L-glutamate by EC 1.5.1.2, 1-pyrroline-5-carboxylate dehydrogenase. The glutamate that is formed can be recycled back to L-arginine via the acetyl cycle, thus feeding back into the succinate-forming reaction of the ethylene-forming enzyme.

The efe gene, which encodes the ethylene-forming enzyme, has been cloned and expressed successfully in many organisms including Escherichia coli BL21 [Dong07], Saccharomyces cerevisiae [PMID 18640286], Trichoderma viride [PMID 18575855], Synechococcus elongatus PCC 7942 [PMID 16233410] and in Pseudomonas putida KT2440 [PMID 20399645].

The organism Penicillium digitatum is unique in that it is able to produce ethylene via both this pathway and ethylene biosynthesis III (microbes), depending on the culture conditions [PMID 16660102].
